Pyridoxal 5'-phosphate salvage in Rippkaea orientalis (strain PCC 8801 / RF-1) (Cyanothece sp. (strain PCC 8801))

Class: Cofactor metabolism

Sub-pathway: pyridoxal 5'-phosphate from pyridoxamine 5'-phosphate
Step 1 of 1: Pyridoxine/pyridoxamine 5'-phosphate oxidase, gene pdxH (PCC8801_0930), UniProt B7JZR4, EC 1.4.3.5
  pyridoxamine 5'-phosphate + O2 + H2O = pyridoxal 5'-phosphate + H2O2 + NH4(+) [RHEA:15817]
  pyridoxine 5'-phosphate + O2 = pyridoxal 5'-phosphate + H2O2 [RHEA:15149]
  Cofactors: FMN
  Evidence for the pathway: by sequence model

Sub-pathway: pyridoxal 5'-phosphate from pyridoxine 5'-phosphate
Step 1 of 1: Pyridoxine/pyridoxamine 5'-phosphate oxidase, gene pdxH (PCC8801_0930), UniProt B7JZR4, EC 1.4.3.5
  pyridoxamine 5'-phosphate + O2 + H2O = pyridoxal 5'-phosphate + H2O2 + NH4(+) [RHEA:15817]
  pyridoxine 5'-phosphate + O2 = pyridoxal 5'-phosphate + H2O2 [RHEA:15149]
  Cofactors: FMN
  Evidence for the pathway: by sequence model
